Lipopolysaccharides
Bubalus bubalis, Comparative Toxicogenomics Database, MeSH D008070

Lipopolysaccharides results in decreased expression of mRNA:
- CYP19A1 (PMID 28412504)

Interactions in context:
- Lipopolysaccharides promotes the reaction [CEBPB protein binds to CYP19A1 promoter] (PMID 28412504)
- Lipopolysaccharides results in increased expression of and affects the localization of CEBPB protein (PMID 28412504)
- oxidized-L-alpha-1-palmitoyl-2-arachidonoyl-sn-glycero-3-phosphorylcholine inhibits the reaction [Lipopolysaccharides promotes the reaction [CEBPB protein binds to CYP19A1 promoter]] (PMID 28412504)
- oxidized-L-alpha-1-palmitoyl-2-arachidonoyl-sn-glycero-3-phosphorylcholine inhibits the reaction [Lipopolysaccharides results in increased expression of and affects the localization of CEBPB protein] (PMID 28412504)
- oxidized-L-alpha-1-palmitoyl-2-arachidonoyl-sn-glycero-3-phosphorylcholine inhibits the reaction [Lipopolysaccharides results in decreased expression of CYP19A1 mRNA] (PMID 28412504)

Effects on cell and tissue processes:
- Lipopolysaccharides results in decreased positive regulation of estrogen biosynthetic process, in Granulosa Cells, Cells, Cultured (PMID 28412504)
- [Lipopolysaccharides results in decreased positive regulation of estrogen biosynthetic process] which results in decreased abundance of Estradiol, in Granulosa Cells, Cells, Cultured (PMID 28412504)
- oxidized-L-alpha-1-palmitoyl-2-arachidonoyl-sn-glycero-3-phosphorylcholine inhibits the reaction [Lipopolysaccharides results in decreased positive regulation of estrogen biosynthetic process], in Granulosa Cells, Cells, Cultured (PMID 28412504)
- oxidized-L-alpha-1-palmitoyl-2-arachidonoyl-sn-glycero-3-phosphorylcholine inhibits the reaction [[Lipopolysaccharides results in decreased positive regulation of estrogen biosynthetic process] which results in decreased abundance of Estradiol], in Granulosa Cells, Cells, Cultured (PMID 28412504)
- Lipopolysaccharides results in increased positive regulation of protein import into nucleus, in Granulosa Cells, Cells, Cultured (PMID 28412504)
- [Lipopolysaccharides results in increased positive regulation of protein import into nucleus] which affects the localization of CEBPB protein, in Granulosa Cells, Cells, Cultured (PMID 28412504)
- oxidized-L-alpha-1-palmitoyl-2-arachidonoyl-sn-glycero-3-phosphorylcholine inhibits the reaction [Lipopolysaccharides results in increased positive regulation of protein import into nucleus], in Granulosa Cells, Cells, Cultured (PMID 28412504)
- oxidized-L-alpha-1-palmitoyl-2-arachidonoyl-sn-glycero-3-phosphorylcholine inhibits the reaction [[Lipopolysaccharides results in increased positive regulation of protein import into nucleus] which affects the localization of CEBPB protein], in Granulosa Cells, Cells, Cultured (PMID 28412504)
